MNXR118971: reaction in the MetaNetX namespace

Reaction: Aldehydo-D-altrose (MNXM1102132) = D-altropyranose (MNXM48393)
Mass and charge balanced.
Compounds:
- Aldehydo-D-altrose (MNXM1102132; chebi:229244), C6H12O6, charge 0, SMILES O=C[C@@H](O)[C@H](O)[C@H](O)[C@H](O)CO
- D-altropyranose (MNXM48393; chebi:149545), C6H12O6, charge 0, SMILES OC[C@H]1OC(O)[C@@H](O)[C@H](O)[C@@H]1O

The same reaction in each source database:
- MetaCyc RXN-14850: D-altropyranose <=> aldehydo-D-altrose
